Reaction: H+ + NADPH + Isatin <-> NADP+ + 2,3-Dihydroxyindole (SABIO-RK)

Arabidopsis thaliana: With NAD(+) or NADP(+) as acceptor (EC 1.1.1), AKR4C8 (O80944). Source: Characterization of two novel aldo-keto reductases from Arabidopsis: expression patterns, broad substrate specificity, and an open active-site structure suggest a role in toxicant metabolism following stress (PMID 19616008).
  - NADPH + H+ + Isatin => 2,3-Dihydroxyindole + NADP+; rate law Michaelis-Menten; recombinant; pH 7, 25 °C; Km(Isatin) 3.5e-05 ± 9e-06 M, concentration(NADPH) 0.00015 M, kcat/Km(Isatin) 8.597e+04 M^-1 s^-1, kcat 3.033 ± 0.3333 s^-1
Arabidopsis thaliana: With NAD(+) or NADP(+) as acceptor (EC 1.1.1), AKR4C9 (Q0PGJ6). Source: Characterization of two novel aldo-keto reductases from Arabidopsis: expression patterns, broad substrate specificity, and an open active-site structure suggest a role in toxicant metabolism following stress (PMID 19616008).
  - Isatin + H+ + NADPH => 2,3-Dihydroxyindole + NADP+
Bombyx mori: With NAD(+) or NADP(+) as acceptor (EC 1.1.1), akr2e (H9JTG9). Source: Identification, characterization, and crystal structure of an aldo-keto reductase (AKR2E4) from the silkworm Bombyx mori (PMID 24012638).
  - NADPH + H+ + Isatin => NADP+ + 2,3-Dihydroxyindole; rate law Michaelis-Menten; recombinant; pH 7, 25 °C; Km(Isatin) 6.3e-05 ± 2.5e-06 M, kcat 2.7 ± 0.34 s^-1, kcat/Km(Isatin) 4.3e+04 M^-1 s^-1, concentration(NADPH) 0.00025 M
Caenorhabditis elegans: L-xylulose reductase (EC 1.1.1.10), dhs-21 (Q21929). Source: Bioinformatic and biochemical characterization of DCXR and DHRS2/4 from Caenorhabditis elegans (PMID 21300042).
  - Isatin + NADPH + H+ => NADP+ + 2,3-Dihydroxyindole; rate law Michaelis-Menten; recombinant; pH 7.4, 25 °C; kcat 246.7 ± 35 s^-1, kcat/Km(Isatin) 9.333e+04 M^-1 s^-1, Km(Isatin) 0.00265 ± 0.00049 M, Vmax/Km(Isatin) 6.4e+04 M^-1 s^-1, concentration(NADPH) 0.0005 M, concentration(Isatin) 0 to 0.001 M
Caenorhabditis elegans: carbonyl reductase (NADPH) (EC 1.1.1.184), dhrs-4 (G5EGA6). Source: Bioinformatic and biochemical characterization of DCXR and DHRS2/4 from Caenorhabditis elegans (PMID 21300042).
  - NADPH + H+ + Isatin => NADP+ + 2,3-Dihydroxyindole; rate law Michaelis-Menten; recombinant; pH 7.4, 25 °C; kcat/Km(Isatin) 1.25e+05 M^-1 s^-1, concentration(Isatin) 0 to 0.001 M, Km(Isatin) 0.00012 ± 6e-05 M, kcat 15 ± 0.8333 s^-1, concentration(NADPH) 0.0005 M
Cavia porcellus: L-xylulose reductase (EC 1.1.1.10), DCXR (Q920N9). Source: Molecular characterization of mammalian dicarbonyl/L-xylulose reductase and its localization in kidney (PMID 11882650).
  - Isatin + NADPH => 2,3-Dihydroxyindole + NADP+; tissue liver; recombinant; pH 7, 25 °C; kcat/Km(Isatin) 1.53e+05 M^-1 s^-1, kcat 13 s^-1, Km(Isatin) 8.5e-05 M
Homo sapiens: L-xylulose reductase (EC 1.1.1.10), DCXR (Q7Z4W1). Source: Molecular characterization of mammalian dicarbonyl/L-xylulose reductase and its localization in kidney (PMID 11882650).
  - NADPH + Isatin => NADP+ + 2,3-Dihydroxyindole; tissue kidney; recombinant; pH 7, 25 °C; kcat/Km(Isatin) 5e+04 M^-1 s^-1, Km(Isatin) 2.2e-05 M, kcat 1.1 s^-1
Homo sapiens: carbonyl reductase (NADPH) (EC 1.1.1.184). Source: Analysis of the substrate-binding site of human carbonyl reductases CBR1 and CBR3 by site-directed mutagenesis (PMID 19061875).
  - H+ + Isatin + NADPH => NADP+ + 2,3-Dihydroxyindole
  - H+ + NADPH + Isatin => NADP+ + 2,3-Dihydroxyindole
  - Isatin + NADPH + H+ => NADP+ + 2,3-Dihydroxyindole
  - NADPH + Isatin + H+ => 2,3-Dihydroxyindole + NADP+
  - H+ + Isatin + NADPH => 2,3-Dihydroxyindole + NADP+
  - H+ + NADPH + Isatin => 2,3-Dihydroxyindole + NADP+
  values for mutant 236–244, pH 7.4, 25.0 °C: Km(Isatin) 0.0016 M, kcat/Km(Isatin) 4000 M^-1 s^-1
  values for mutant P230W 236–244, pH 7.4, 25.0 °C: Km(Isatin) 4.71e-05 M, kcat/Km(Isatin) 8.833e+04 M^-1 s^-1
  values for mutant S97V D98A P230W 236–244, pH 7.4, 25.0 °C: Km(Isatin) 5.5e-05 M, kcat/Km(Isatin) 9.5e+04 M^-1 s^-1
  values for mutant Q142M C143S P230W 236–244, pH 7.4, 25.0 °C: Km(Isatin) 3.15e-05 M, kcat/Km(Isatin) 2.583e+05 M^-1 s^-1
  values for mutant P230W H270S236–244, pH 7.4, 25.0 °C: Km(Isatin) 3.27e-05 M, kcat/Km(Isatin) 1.1e+05 M^-1 s^-1
  values for mutant Q142M C143S P230W H270S 236–244, pH 7.4, 25.0 °C: Km(Isatin) 2.25e-05 M, kcat/Km(Isatin) 3.15e+05 M^-1 s^-1
  values for wildtype, pH 7.4, 25.0 °C: Km(Isatin) 7.8e-06 M, kcat/Km(Isatin) 300 M^-1 s^-1, kcat/Km(Isatin) 2.25e+05 M^-1 s^-1
  values for mutant V244M, pH 7.4, 25.0 °C: kcat/Km(Isatin) 200 M^-1 s^-1
  values for mutant 262–277, pH 7.4, 25.0 °C: kcat/Km(Isatin) 266.7 M^-1 s^-1
  values for mutant 236-244 and 262–277, pH 7.4, 25.0 °C: kcat/Km(Isatin) 2667 M^-1 s^-1
  values for mutant P230W, pH 7.4, 25.0 °C: kcat/Km(Isatin) 100 M^-1 s^-1
Homo sapiens: carbonyl reductase (NADPH) (EC 1.1.1.184), CBR3 (O75828). Source: Analysis of the substrate-binding site of human carbonyl reductases CBR1 and CBR3 by site-directed mutagenesis (PMID 19061875).
  - Isatin + NADPH + H+ => 2,3-Dihydroxyindole + NADP+
  values for mutant 236–244, pH 7.4, 25.0 °C: Km(Isatin) 0.0016 M, kcat/Km(Isatin) 4000 M^-1 s^-1
  values for mutant P230W 236–244, pH 7.4, 25.0 °C: Km(Isatin) 4.71e-05 M, kcat/Km(Isatin) 8.833e+04 M^-1 s^-1
  values for mutant S97V D98A P230W 236–244, pH 7.4, 25.0 °C: Km(Isatin) 5.5e-05 M, kcat/Km(Isatin) 9.5e+04 M^-1 s^-1
  values for mutant Q142M C143S P230W 236–244, pH 7.4, 25.0 °C: Km(Isatin) 3.15e-05 M, kcat/Km(Isatin) 2.583e+05 M^-1 s^-1
  values for mutant P230W H270S236–244, pH 7.4, 25.0 °C: Km(Isatin) 3.27e-05 M, kcat/Km(Isatin) 1.1e+05 M^-1 s^-1
  values for mutant Q142M C143S P230W H270S 236–244, pH 7.4, 25.0 °C: Km(Isatin) 2.25e-05 M, kcat/Km(Isatin) 3.15e+05 M^-1 s^-1
  values for wildtype, pH 7.4, 25.0 °C: Km(Isatin) 7.8e-06 M, kcat/Km(Isatin) 300 M^-1 s^-1, kcat/Km(Isatin) 2.25e+05 M^-1 s^-1
  values for mutant V244M, pH 7.4, 25.0 °C: kcat/Km(Isatin) 200 M^-1 s^-1
  values for mutant 262–277, pH 7.4, 25.0 °C: kcat/Km(Isatin) 266.7 M^-1 s^-1
  values for mutant 236-244 and 262–277, pH 7.4, 25.0 °C: kcat/Km(Isatin) 2667 M^-1 s^-1
  values for mutant P230W, pH 7.4, 25.0 °C: kcat/Km(Isatin) 100 M^-1 s^-1
Homo sapiens: carbonyl reductase (NADPH) (EC 1.1.1.184), CBR1 (P16152). Source: Analysis of the substrate-binding site of human carbonyl reductases CBR1 and CBR3 by site-directed mutagenesis (PMID 19061875).
  - NADPH + H+ + Isatin => 2,3-Dihydroxyindole + NADP+; recombinant; pH 7.4, 25 °C; concentration(NADPH) 0.0005 M, kcat/Km(Isatin) 2.25e+05 ± 1.35e+04 M^-1 s^-1, Km(Isatin) 7.8e-06 ± 1.7e-06 M, concentration(Isatin) 0 to 0.004 M
Homo sapiens: alcohol dehydrogenase (NADP+) (EC 1.1.1.2).
  - NADPH + Isatin + H+ => NADP+ + 2,3-Dihydroxyindole; rate law Michaelis-Menten; recombinant; pH 7, 25 °C; kcat 2.767 ± 0.15 s^-1, kcat/Km(Isatin) 1.833e+04 M^-1 s^-1, Km(Isatin) 0.000156 ± 6e-06 M, concentration(NADPH) 0.0002 M
Homo sapiens: Succinic semialdehyde reductase (EC 1.1.1.n11).
  - NADPH + Isatin + H+ => 2,3-Dihydroxyindole + NADP+; rate law Michaelis-Menten; recombinant; pH 6.7, 25 °C; kcat/Km(Isatin) 0.1467 ± 1667 M^-1 s^-1, concentration(Isatin) 2.5e-05 to 0.0025 M, kcat 3.617 ± 0.2667 s^-1, concentration(NADPH) 0.0002 M, Km(Isatin) 0.000248 ± 3.1e-05 M
Mesocricetus auratus: L-xylulose reductase (EC 1.1.1.10), DCXR (Q91XV4). Source: Molecular characterization of mammalian dicarbonyl/L-xylulose reductase and its localization in kidney (PMID 11882650).
  - NADPH + Isatin => NADP+ + 2,3-Dihydroxyindole; tissue liver; recombinant; pH 7, 25 °C; kcat/Km(Isatin) 3.78e+05 M^-1 s^-1, kcat 17 s^-1, Km(Isatin) 4.5e-05 M
Mus musculus: L-xylulose reductase (EC 1.1.1.10), Dcxr (Q91X52). Source: Molecular characterization of mammalian dicarbonyl/L-xylulose reductase and its localization in kidney (PMID 11882650).
  - NADPH + Isatin => 2,3-Dihydroxyindole + NADP+; tissue kidney; recombinant; pH 7, 25 °C; Km(Isatin) 0.00021 M, kcat 20 s^-1, kcat/Km(Isatin) 9.5e+04 M^-1 s^-1
Mus musculus: Succinic semialdehyde reductase (EC 1.1.1.n11), Akr7a2 (Q8CG76). Source: Characterisation of a novel mouse liver aldo-keto reductase AKR7A5 (PMID 12123834).
  - Isatin + NADPH + H+ => 2,3-Dihydroxyindole + NADP+; tissue liver; rate law Michaelis-Menten; recombinant; pH 6.6, 25 °C; concentration(unknown compound) 0.01 mg/ml, concentration(Isatin) 5.5e-05 to 0.00066 M, kcat/Km(Isatin) 8317 M^-1 s^-1, kcat 0.9 ± 0.05 s^-1, concentration(NADPH) 0.0002 M, Km(Isatin) 0.000109 ± 2.6e-05 M
Rattus norvegicus: Oxidoreductases (EC 1).
  - Isatin + H+ + NADPH => 2,3-Dihydroxyindole + NADP+; rate law Michaelis-Menten; recombinant; pH 6.7, 25 °C; kcat/Km(Isatin) 0.1383 ± 1667 M^-1 s^-1, concentration(Isatin) 1e-05 to 0.001 M, concentration(NADPH) 0.0002 M, Km(Isatin) 0.000105 ± 8.7e-05 M, kcat 1.45 ± 0.4833 s^-1
Rattus norvegicus: L-xylulose reductase (EC 1.1.1.10), Dcxr (Q920P0). Source: Molecular characterization of mammalian dicarbonyl/L-xylulose reductase and its localization in kidney (PMID 11882650).
  - Isatin + NADPH => NADP+ + 2,3-Dihydroxyindole; tissue kidney; recombinant; pH 7, 25 °C; kcat 17 s^-1, kcat/Km(Isatin) 1.7e+05 M^-1 s^-1, Km(Isatin) 0.0001 M
Rattus norvegicus: estradiol 17beta-dehydrogenase (EC 1.1.1.62), Akr1c1 (Q3MHS3). Source: Molecular cloning of a novel type of rat cytoplasmic 17beta-hydroxysteroid dehydrogenase distinct from the type 5 isozyme (PMID 16788056).
  - Isatin + H+ + NADPH => NADP+ + 2,3-Dihydroxyindole; tissue liver; rate law Michaelis-Menten; recombinant; pH 7.4, 25 °C; kcat/Km(Isatin) 8.667e+04 M^-1 s^-1, Km(Isatin) 2.1e-06 M, concentration(NADPH) 0.0001 M, kcat 0.1833 s^-1
Rhizobium meliloti: With NAD(+) or NADP(+) as acceptor (EC 1.1.1), SMa1410 (Q92YU2). Source: Identification of a novel NADH-specific aldo-keto reductase using sequence and structural homologies (PMID 16813561).
  - NADPH + Isatin => NADP+ + 2,3-Dihydroxyindole; rate law Michaelis-Menten; recombinant; pH 7, 25 °C; kcat 16.7 ± 0.41 s^-1, Km(NADPH) 4.07e-05 ± 3.5e-06 M
  - Isatin + NADPH => NADP+ + 2,3-Dihydroxyindole; rate law Michaelis-Menten; recombinant; pH 7, 25 °C; Km(Isatin) 0.007 ± 0.0019 M, kcat 6.6 ± 0.6 s^-1
Schizosaccharomyces pombe: With NAD(+) or NADP(+) as acceptor (EC 1.1.1), SPAC19G12.09 (O13848). Source: Identification of a novel NADH-specific aldo-keto reductase using sequence and structural homologies (PMID 16813561).
  - NADPH + Isatin => 2,3-Dihydroxyindole + NADP+; rate law Substrate inhibition; recombinant; pH 7, 25 °C; Km(NADPH) 3.4e-05 ± 9.6e-06 M, kcat 11.8 ± 0.9 s^-1
  - NADPH + Isatin => NADP+ + 2,3-Dihydroxyindole; rate law Substrate inhibition; recombinant; pH 7, 25 °C; Km(Isatin) 1.7e-05 ± 1.7e-05 M, kcat 33 ± 0.63 s^-1
Tetrahymena pyriformis: 20alpha-hydroxysteroid dehydrogenase (EC 1.1.1.149), P35430. Source: Purification and characterization of a novel dimeric 20 alpha-hydroxysteroid dehydrogenase from Tetrahymena pyriformis (PMID 8280099).
  - Isatin + H+ + NADPH => NADP+ + 2,3-Dihydroxyindole; rate law Michaelis-Menten; recombinant; pH 6.5, 25 °C; Vmax 0.0002817 mol s^-1 g^-1, Vmax/Km(Isatin) 4.333 l g^-1 s^-1, Km(Isatin) 6.4e-05 M, concentration(NADPH) 0.0001 M
Thermotoga maritima: With NAD(+) or NADP(+) as acceptor (EC 1.1.1), TM_1743 (Q9X265). Source: Identification of a novel NADH-specific aldo-keto reductase using sequence and structural homologies (PMID 16813561).
  - Isatin + NADPH => 2,3-Dihydroxyindole + NADP+
  - NADPH + Isatin => 2,3-Dihydroxyindole + NADP+